3-methyl-1-phenyl-2-(phenylseleno)oct-2-en-1-one
Homo sapiens, Comparative Toxicogenomics Database, MeSH C568342

3-methyl-1-phenyl-2-(phenylseleno)oct-2-en-1-one results in decreased activity of protein:
- ADA (PMID 21172326)
